Candidate Homo sapiens genes, from OCR of the figure and alias matching: DLD, ABAT, BCKDHA, BCKDHB, AOX1, ACSF3, MB, DBT, HIBCH, HADH, HIBADH, BCAT1, BCAT2, ALDH6A1, MCEE, SDHA, SDHB, FH, PCCA, PCCB, MDH1, MDH2, SUCLG1, SUCLG2, ACSS2, ACSS3, ACADS, CS, ACO2, OGDH, EHHADH, IDH3B, HMGCL, PDHB, PDK4, ACOT12, FASN, DLAT

Caption: Overview of BCAA and propionate metabolism and effects of HIBCH knockdown in cultured Huh7 hepatocytes. Down- and upregulated genes (from RNA-seq) are marked in blue and red colour, respectively. Increased and decreased net medium appearance of metabolites based on extracellular measurements are marked with dotted lines in blue and red colour, respectively. Genes and metabolites that are unchanged by HIBCH knockdown are marked in grey colour and black dotted lines, respectively.
Paper: Metabolic role of the hepatic valine/3-hydroxyisobutyrate (3-HIB) pathway in fatty liver disease. Mona Synnøve Bjune, et al. eBioMedicine. 2023 May;91:104569. PMC10148099, F7
Pathway figure: Metabolic role of the hepatic valine/3-hydroxyisobutyrate (3-HIB) pathway in fatty liver disease
